Riboflavin biosynthesis in Methanobrevibacter ruminantium (strain ATCC 35063 / DSM 1093 / JCM 13430 / OCM 146 / M1) (Methanobacterium ruminantium)

Class: Cofactor biosynthesis

Member: 2-amino-5-formylamino-6-ribosylaminopyrimidin-4(3H)-one 5'-monophosphate deformylase, gene arfB (mru_1283), UniProt D3E3M2, EC 3.5.1.102
  2-amino-5-formylamino-6-(5-phospho-D-ribosylamino)pyrimidin-4(3H)-one + H2O = 2,5-diamino-6-(1-D-ribosylamino)pyrimidin-4(3H)-one 5'-phosphate + formate + H(+) [RHEA:27282]
  Cofactors: Fe(2+), Zn(2+)
  Function: Catalyzes the hydrolysis of the formamide of 2-amino-5-formylamino-6-ribosylamino-4(3H)-pyrimidinone 5'-monophosphate (FAPy) to form 2,5-diamino-6-ribosylamino-4(3H)-pyrimidinone 5'-phosphate (APy).
  Evidence for the pathway: by sequence model
